MNXR168199: reaction in the MetaNetX namespace

Reaction: (2,5-ethylene furandicarboxylate)(n) + 2 H2O = (2,5-ethylene furandicarboxylate)(n-1) + ethylene glycol + 2,5-dicarboxyfuran
Not balanced or not checked.
Compounds:
- (2,5-ethylene furandicarboxylate)(n) (MNXM1088928; rheaP:14671)
- H2O (WATER; mnx:WATER), H2O, charge 0, SMILES [H]O[H]
- (2,5-ethylene furandicarboxylate)(n-1) (MNXM1088929; rheaP:14672)
- ethylene glycol (named as in the source reaction)
- 2,5-dicarboxyfuran (MNXM34581; chebi:83389), C6H2O5, charge -2, SMILES O=C([O-])C1=CC=C(C(=O)[O-])O1

The same reaction in each source database:
- Rhea 42648: (2,5-ethylene furandicarboxylate)(n) + 2 H2O = (2,5-ethylene furandicarboxylate)(n-1) + 2,5-dicarboxyfuran + ethylene glycol + 2 H(+)
